GMP biosynthesis via salvage pathway in Escherichia coli (strain SMS-3-5 / SECEC)

Class: Purine metabolism

Sub-pathway: GMP from guanine
Step 1 of 1: Xanthine-guanine phosphoribosyltransferase, gene gpt (EcSMS35_0292), UniProt B1LHT4, EC 2.4.2.-, 2.4.2.22
  guanine + 5-phospho-alpha-D-ribose 1-diphosphate => GMP + diphosphate [RHEA:25424]
  xanthine + 5-phospho-alpha-D-ribose 1-diphosphate => XMP + diphosphate [RHEA:10800]
  hypoxanthine + 5-phospho-alpha-D-ribose 1-diphosphate => IMP + diphosphate [RHEA:17973]
  Cofactors: Mg(2+)
  Location: Cell inner membrane; Peripheral membrane protein
  Function: Purine salvage pathway enzyme that catalyzes the transfer of the ribosyl-5-phosphate group from 5-phospho-alpha-D-ribose 1-diphosphate (PRPP) to the N9 position of the 6-oxopurines guanine and xanthine to form the corresponding ribonucleotides GMP (guanosine 5'-monophosphate) and XMP (xanthosine 5'-monophosphate), with the release of PPi. To a lesser extent, also acts on hypoxanthine.
  Evidence for the pathway: by sequence model
